Pathway: lipoteichoic acid biosynthesis
Organism: Staphylococcus epidermidis (strain ATCC 35984 / DSM 28319 / BCRC 17069 / CCUG 31568 / BM 3577 / RP62A)

Class: Cell wall biogenesis

Member: D-alanine--D-alanyl carrier protein ligase, gene dltA (SERP0518), UniProt Q5HQN0, EC 6.2.1.54
  holo-[D-alanyl-carrier protein] + D-alanine + ATP = D-alanyl-[D-alanyl-carrier protein] + AMP + diphosphate [RHEA:55132]
  Location: Cytoplasm
  Evidence for the pathway: by sequence model
Member: D-alanyl carrier protein, gene dltC (SERP0520), UniProt Q5HQM8
  Location: Cytoplasm
  Function: Carrier protein involved in the D-alanylation of lipoteichoic acid (LTA). The loading of thioester-linked D-alanine onto DltC is catalyzed by D-alanine--D-alanyl carrier protein ligase DltA. The DltC-carried D-alanyl group is further transferred to cell membrane phosphatidylglycerol (PG) by forming an ester bond, probably catalyzed by DltD. D-alanylation of LTA plays an important role in modulating the properties of the cell wall in Gram-positive bacteria, influencing the net charge of the cell wall.
  Evidence for the pathway: by sequence model
Member: Proton-coupled antiporter flippase LtaA, gene ltaA (SERP0605), UniProt Q5HQE8
  Location: Cell membrane; Multi-pass membrane protein
  Function: Proton-coupled antiporter flippase that catalyzes the translocation, from the inner to the outer leaflet of the cell membrane, of the lipid-linked disaccharide (anchor-LLD) that anchors lipoteichoic acids (LTA) to the cell membrane.
  Evidence for the pathway: by similarity
Member: Lipoteichoic acid synthase, gene ltaS (SERP0379), UniProt Q5HR16, EC 2.7.8.-
  Location: Cell membrane; Multi-pass membrane protein. [Processed glycerol phosphate lipoteichoic acid synthase]: Secreted
  Function: Catalyzes the polymerization of lipoteichoic acid (LTA) polyglycerol phosphate, a reaction that presumably uses phosphatidylglycerol (PG) as substrate. Is required for staphylococcal growth and cell division process (By similarity).
